methylglyoxal degradation II

Organism: Mus musculus
Source: MouseCyc (gene list; steps from MetaCyc)

Identifier: PWY-901
Synonyms: glyoxalase system
Pathway class: Aldehyde Degradation; Methylglyoxal Detoxification
Evidence in the reference record: experimental
References: PMID 8824231, 9261170

Summary (from the reference record of this pathway):
Methylglyoxal is toxic compound that is formed as a by-product of glycolysis from triose phosphates through the action of triose-phosphate isomerase. One route by which methylglyoxal can be catabolized is a glyoxalase system in which methylglyoxal is condensed with glutathione to give S-D-lactoylglutathione by the action of glyoxalase I (GLO1) [PMID 8824231], and the glutathione thiolester is then hydrolyzed to lactic acid and glutathione by glyoxalase II (GLO2 and GLO4) [PMID 9261170]. The GLO2 gene is expressed on both glucose and glycerol and the active Glo2p protein is localized in the cytoplasm. The GLO4 gene is only active on glycerol and the active Glo4p is localized in the mitochondrial matrix [PMID 9261170]. Deletion of either GLO1 or GLO2 and GLO4 results in increased sensitivity to exogenous methylglyoxal [PMID 8824231][PMID 9261170].

Reactions in order:
1. methylglyoxal + glutathione => (R)-S-lactoylglutathione (EC 4.4.1.5; GLYOXI-RXN)
2. (R)-S-lactoylglutathione + H2O => H+ + glutathione + (R)-lactate (EC 3.1.2.6; GLYOXII-RXN)

Genes (1): Ldhd
